Reaction: S 3 hydroxy 9Z 12Z octadecedienyl CoA (MNXM1091806) + NAD(+) (MNXM8) = 3 oxo 9Z 12Z octadec dienyl CoA (MNXM1091892) + NADH (MNXM10)
Not balanced or not checked.

The same reaction in each source database:
- BiGG: H+ + Nicotinamide adenine dinucleotide - reduced + 3 oxo  9Z 12Z  octadec dienyl CoA = Nicotinamide adenine dinucleotide + S  3 hydroxy  9Z 12Z  octadecedienyl CoA

Names: 3 hydroxyacyl CoA dehydrogenase 3 oxo 9Z 12Z octadec dienyl CoA

Source identifiers: BiGG HACD29i
MetaNetX MNXR158023
